Organism: Pseudomonas aeruginosa PAO1
Location: Cytoplasmic
General function: antibiotic biosynthetic process

Protein: conserved hypothetical protein (PA3332)